Subunit: LRP8
Organism: Homo sapiens

Complexes listed under this subunit:
Grin2a-Lrp8 complex: GRIN2A, LRP8, GRIN2C [Compleat; PMID 16102539]